# GABA-A (a4-b3-d) receptor
Type: complex
Organism: Homo sapiens
Identifier: SIGNOR-C327
Members: GABRD, GABRB3, GABRA4

Curated causal relations that act on it:
1. Oxytocin (Oxytocin-neurophysin 1 proprotein) up-regulates GABA-A (a4-b3-d) receptor (complex) (indirect).
  Evidence (PMID 33536967; Homo sapiens): OT inhibits corticotropin-releasing factor (CRF) mRNA expression at the hypothalamus, resulting in antistress and anti-anxiety effects  It has been demonstrated that the inhibitory effect of OT on CRF mRNA expression is not a direct one on CRF neurons. GABAergic neurons are present in the surroundings of the PVN (peri-PVN). These GABA-projecting neurons into the PVN inhibits CRF expression via GABAA receptors
2. DGC (complex: DTNB, DMD, LAMA2, NOS1, CAV3, SGCG, SNTA1, SNTB2, SNTB1, DAG1, SGCB, SGCA, SGCD, SNTG1, SNTG2, DTNA) up-regulates the quantity of GABA-A (a4-b3-d) receptor (complex) by binding.
  Evidence (PMID 22626542; Homo sapiens, neuron, glial cell): In brain, the DGC is involved in the organisation of GABA(A) receptors (GABA(A)Rs) and aquaporin-4 (AQP4)-containing protein complexes in neurons and glia, respectively. DGC-like complexes function in the postsynaptic clustering and stabilisation of GABAARs in a subset of inhibitory GABAergic synapses.
3. gamma-aminobutyric acid (small molecule) up-regulates the activity of GABA-A (a4-b3-d) receptor (complex) by chemical activation.
  Evidence (PMID 18790874; Homo sapiens; brain): Gamma-Aminobutyric acid (GABA1), the major inhibitory neurotransmitter in the brain, exerts its action via ionotropic GABAA and metabotropic GABAB receptors. GABAA receptors (GABAA-Rs) are the major inhibitory receptors in the central nervous system (CNS).
4. hydrogencarbonate (small molecule) up-regulates the activity of GABA-A (a4-b3-d) receptor (complex) by chemical activation.
  Evidence (PMID 26136660; Homo sapiens, neuron): The raise in the intracellular bicarbonate concentration may augment the depolarizing efflux of bicarbonate upon activation of GABAA receptors; however, both transporters also extrude chloride and thereby increase the gradient for a hyperpolarizing chloride current.
5. GABRA4 (Gamma-aminobutyric acid receptor subunit alpha-4) is a component of GABA-A (a4-b3-d) receptor (complex).
  Evidence (PMID 18790874; Homo sapiens, central nervous system; brain, See table 3 for identified complexes): The assembly of GABAA-R as heteropentamers produces complex subtype heterogeneity in structure, which is the major determinant of their pharmacological profile. Evidence is greatly in favor of a pentameric receptor and most GABAA-R subtypes are formed from two copies of a single alpha, two copies of a single beta, and one copy of another subunit, such as gamma, delta, or epsilon.
6. GABRB3 (Gamma-aminobutyric acid receptor subunit beta-3) is a component of GABA-A (a4-b3-d) receptor (complex).
  Evidence (PMID 18790874; Homo sapiens; brain, See table 3 for identified complexes): The assembly of GABAA-R as heteropentamers produces complex subtype heterogeneity in structure, which is the major determinant of their pharmacological profile. Evidence is greatly in favor of a pentameric receptor and most GABAA-R subtypes are formed from two copies of a single alpha, two copies of a single beta, and one copy of another subunit, such as gamma, delta, or epsilon.
7. GABRD (Gamma-aminobutyric acid receptor subunit delta) is a component of GABA-A (a4-b3-d) receptor (complex).
  Evidence (PMID 18790874; Homo sapiens, central nervous system; brain, See table 3 for identified complexes): The assembly of GABAA-R as heteropentamers produces complex subtype heterogeneity in structure, which is the major determinant of their pharmacological profile. Evidence is greatly in favor of a pentameric receptor and most GABAA-R subtypes are formed from two copies of a single alpha, two copies of a single beta, and one copy of another subunit, such as gamma, delta, or epsilon.